Gluconeogenesis in Thermoanaerobacter pseudethanolicus (strain ATCC 33223 / 39E) (Clostridium thermohydrosulfuricum)

Class: Carbohydrate biosynthesis

Member: Glucose-6-phosphate isomerase, gene pgi (Teth39_0694), UniProt B0K7V7, EC 5.3.1.9
  alpha-D-glucose 6-phosphate = beta-D-fructose 6-phosphate [RHEA:11816]
  Location: Cytoplasm
  Evidence for the pathway: by sequence model
Member: Triosephosphate isomerase, gene tpiA (Teth39_0733), UniProt B0K880, EC 5.3.1.1
  D-glyceraldehyde 3-phosphate = dihydroxyacetone phosphate [RHEA:18585]
  Location: Cytoplasm
  Function: Involved in the gluconeogenesis. Catalyzes stereospecifically the conversion of dihydroxyacetone phosphate (DHAP) to D-glyceraldehyde-3-phosphate (G3P).
  Evidence for the pathway: by sequence model
